Reaction: (8S)-3',8-cyclo-7,8-dihydroguanosine 5'-triphosphate + 5'-deoxyadenosine + L-methionine + Acceptor = GTP + S-adenosyl-L-methionine + a reduced two electron carrier
Not balanced or not checked.

The same reaction in each source database:
- MetaCyc: S-adenosyl-L-methionine + GTP + a reduced two electron carrier => (8S)-3',8-cyclo-7,8-dihydroguanosine 5'-triphosphate + L-methionine + 5'-deoxyadenosine + an oxidized electron carrier + H+
- ModelSEED: S-Adenosyl-L-methionine + GTP + Donor-H2 = L-Methionine + H+ + 5'-Deoxyadenosine + Acceptor + (8S)-3',8-cyclo-7,8-dihydroguanosine 5'-triphosphate

Names: GTP 3',8-cyclase
EC numbers: 4.1.99.22 (GTP 3',8-cyclase)
Source identifiers: MetaCyc RXN-8340, ModelSEED rxn45425
MetaNetX MNXR122271
